Diacylglycerol O-acyltransferase 2 (gene DGAT2, UniProt Q9DCV3, HMDBP12125); also called Acyl-CoA retinol O-fatty-acyltransferase, Diglyceride acyltransferase 2, ARAT, Retinol O-fatty-acyltransferase

Organism: Mus musculus
EC: 2.3.1.20, 2.3.1.76
Specific function: Essential acyltransferase that catalyzes the terminal and only committed step in triacylglycerol synthesis by using diacylglycerol and fatty acyl CoA as substrates. Required for synthesis and storage of intracellular triglycerides. Probably plays a central role in cytosolic lipid accumulation. In liver, is primarily responsible for incorporating endogenously synthesized fatty acids into triglycerides. Functions also as an acyl-CoA retinol acyltransferase (ARAT) (By similarity). Also able to use 1-monoalkylglycerol (1-MAkG) as an acyl acceptor for the synthesis of monoalkyl-monoacylglycerol (MAMAG) (By similarity).
Domains: DAGAT (PF03982)

Reactions
Acyl-CoA+1,2-diacylglycerol = Coenzyme A+triacylglycerol (experimental data)
Triacylglycerol + Coenzyme A = 1,2-Diacyl-sn-glycerol + Acyl-CoA (experimental data; R02251)

Associated metabolites
Diacylglycerol

Pathways
Fat digestion and absorption (map04975); Glycerolipid metabolism (map00561); triacylglycerol biosynthesis

Gene Ontology
Biological process: regulation of lipoprotein metabolic process; cholesterol homeostasis; cellular response to oleic acid; glycerol metabolic process; diacylglycerol metabolic process; cellular triglyceride homeostasis; fat pad development; low-density lipoprotein particle clearance; lipid storage; diacylglycerol biosynthetic process; bile acid signaling pathway; monoacylglycerol biosynthetic process; positive regulation of gluconeogenesis; regulation of plasma lipoprotein particle levels; long-chain fatty-acyl-CoA metabolic process; positive regulation of triglyceride biosynthetic process; fatty acid homeostasis; regulation of cholesterol metabolic process; negative regulation of fatty acid oxidation; lipid metabolic process; triglyceride biosynthetic process
Cellular component: endoplasmic reticulum membrane; cytosol; endoplasmic reticulum; perinuclear endoplasmic reticulum membrane; lipid particle; membrane; intracellular membrane-bounded organelle; perinuclear region of cytoplasm; integral to membrane; integral to endoplasmic reticulum membrane
Molecular function: 2-acylglycerol O-acyltransferase activity; O-acyltransferase activity; retinol O-fatty-acyltransferase activity; protein homodimerization activity; diacylglycerol O-acyltransferase activity

References
PMID 15489334, PMID 16141072, PMID 11481335, PMID 14521909, PMID 16106050, PMID 12413942, PMID 14668353, PMID 15258194, PMID 16001399, PMID 15797871, PMID 15834126, PMID 17035227, PMID 21680734, PMID 23066022, PMID 22493088